Tricarboxylic acid cycle in Streptomyces hygroscopicus

Class: Carbohydrate metabolism

Sub-pathway: isocitrate from oxaloacetate
Step 1 of 2: Citrate synthase, gene gltA, UniProt P20903, EC 2.3.3.16
  oxaloacetate + acetyl-CoA + H2O = citrate + CoA + H(+) [RHEA:16845]
  Regulation: Allosterically inhibited by NADH.
